# SO4705 regulon

Organism: Shewanella loihica PV-4
Source: RegPrecise 3
Regulator type: Transcription factor
Regulation mode: repressor
Size: 2 genes in 2 operons
Method: comparative genomics reconstruction; positions are relative to the first gene's start codon

Regulated operons:
- SO4706. Site: TTGTAATGAAAAAGCCGCTAGACTACAA at -144 (score 6.6). Genes: SO4706 (Shew_2559): Malate synthase-related protein.
- SO4705. Site: TTGTAGTCTAGCGGCTTTTTCATTACAA at -65 (score 6.6). Genes: SO4705 (Shew_2560): transcriptional regulator, XRE family.

Regulator family: XRE
Regulator locus tag: Shew_2560
Regulog: SO4705 - Shewanellaceae
